MNXR103297: PSSA2 hs 18 0 18 0

Reaction: Pe hs 18 0 18 0 + L-serine = Ps hs 18 0 18 0 + ethanolamine
Not balanced or not checked.
Compounds:
- Pe hs 18 0 18 0 (MNXM148410; biggM:pe_hs_18_0_18_0)
- L-serine (MNXM737787; chebi:33384), C3H7NO3, charge 0, SMILES [NH3+][C@@H](CO)C(=O)[O-]
- Ps hs 18 0 18 0 (MNXM148483; biggM:ps_hs_18_0_18_0)
- ethanolamine (MNXM218; chebi:57603), C2H8NO, charge 1, SMILES [NH3+]CCO

The same reaction in each source database:
- BiGG PSSA2_hs_18_0_18_0 (PSSA2 hs 18 0 18 0): Ethanolamine + Ps hs 18 0 18 0[c] = L-Serine + Pe hs 18 0 18 0[c]
